3-iodothyronamine + iodide + A + H(+) = 3,5-diiodothyronamine + AH2
Rhea reaction RHEA:83823

Left side:
- 3-iodothyronamine [3-iodothyronamine(1+)]: CHEBI:231647; formula C14H15INO2, charge 1; SMILES [NH3+]CCc1ccc(Oc2ccc(O)cc2)c(I)c1
- iodide: CHEBI:16382; formula I, charge -1; SMILES [I-]
- A [hydrogen acceptor]: CHEBI:13193; formula R, charge 0; SMILES *
- H(+) [hydron]: CHEBI:15378; formula H, charge 1; SMILES [H+]
Right side:
- 3,5-diiodothyronamine [3,5-diiodothyronamine(1+)]: CHEBI:233340; formula C14H14I2NO2, charge 1; SMILES [NH3+]CCc1cc(I)c(Oc2ccc(O)cc2)c(I)c1
- AH2 [hydrogen donor]: CHEBI:17499; formula H2R, charge 0; SMILES [H]*[H]
Reaction SMILES (left to right): [NH3+]CCC1=CC(I)=C(OC2=CC=C(O)C=C2)C=C1.[I-].*.[H+]>>[NH3+]CCC1=CC(I)=C(OC2=CC=C(O)C=C2)C(I)=C1.[H]*[H]
Status: approved, chemically balanced.
Cross-references: MetaCyc RXN-12052

Enzymes curated in Swiss-Prot (20 proteins, 14 organisms):
- Homo sapiens (Human): DIO1, Type I iodothyronine deiodinase (P49895; physiological direction right-to-left; by similarity); DIO3, Thyroxine 5-deiodinase (P55073; physiological direction right-to-left; experimental; PMID:18339710)
- Mus musculus (Mouse): Dio1, Type I iodothyronine deiodinase (Q61153; physiological direction right-to-left; experimental; PMID:18339710); Dio3, Thyroxine 5-deiodinase (Q91ZI8; physiological direction right-to-left; by similarity)
- Aquarana catesbeiana (American bullfrog) (Rana catesbeiana): dio3, Thyroxine 5-deiodinase (P49898; physiological direction right-to-left; by similarity)
- Bos taurus (Bovine): DIO3, Thyroxine 5-deiodinase (Q5I3B1; physiological direction right-to-left; by similarity)
- Canis lupus familiaris (Dog) (Canis familiaris): DIO1, Type I iodothyronine deiodinase (P49894; physiological direction right-to-left; by similarity)
- Felis catus (Cat) (Felis silvestris catus): DIO1, Type I iodothyronine deiodinase (Q6V915; physiological direction right-to-left; by similarity)
- Gallus gallus (Chicken): DIO1, Type I iodothyronine deiodinase (O42411; physiological direction right-to-left; by similarity); DIO3, Thyroxine 5-deiodinase (O42412; physiological direction right-to-left; by similarity)
- Oryctolagus cuniculus (Rabbit): DIO1, Type I iodothyronine deiodinase (A4GT88; physiological direction right-to-left; by similarity)
- Ovis aries (Sheep): DIO3, Thyroxine 5-deiodinase (Q6DN07; physiological direction right-to-left; by similarity)
- Rattus norvegicus (Rat): Dio1, Type I iodothyronine deiodinase (P24389; physiological direction right-to-left; by similarity); Dio3, Thyroxine 5-deiodinase (P49897; physiological direction right-to-left; by similarity)
- Sparus aurata (Gilthead sea bream): dio3, Thyroxine 5-deiodinase (A7YD35; physiological direction right-to-left; by similarity)
- Suncus murinus (Asian house shrew) (Musk shrew): DIO1, Type I iodothyronine deiodinase (Q95N00; physiological direction right-to-left; by similarity)
- Sus scrofa (Pig): DIO3, Thyroxine 5-deiodinase (Q6QN11; physiological direction right-to-left; by similarity); DIO1, Type I iodothyronine deiodinase (Q6QN13; physiological direction right-to-left; by similarity)
- Xenopus laevis (African clawed frog): dio3, Thyroxine 5-deiodinase (P49899; physiological direction right-to-left; by similarity); dio1, Type I iodothyronine deiodinase (Q2QEI3; physiological direction right-to-left; by similarity)

Literature: PMID:18339710
